Equation: alpha-D-galactosamine 1-phosphate + acetyl-CoA = N-acetyl-alpha-D-galactosamine 1-phosphate + CoA + H(+)
Left side:
- alpha-D-galactosamine 1-phosphate [α-D-galactosamine 1-phosphate(1−)]: CHEBI:142399; formula C6H13NO8P, charge -1; SMILES [NH3+][C@H]1[C@@H](OP(=O)([O-])[O-])O[C@H](CO)[C@H](O)[C@@H]1O
- acetyl-CoA [acetyl-CoA(4−)]: CHEBI:57288; formula C23H34N7O17P3S, charge -4; SMILES CC(=O)SCCNC(=O)CCNC(=O)[C@H](O)C(C)(C)COP(=O)([O-])OP(=O)([O-])OC[C@H]1O[C@@H](n2cnc3c(N)ncnc32)[C@H](O)[C@@H]1OP(=O)([O-])[O-]
Right side:
- N-acetyl-alpha-D-galactosamine 1-phosphate [N-acetyl-α-D-galactosamine 1-phosphate(2−)]: CHEBI:61970; formula C8H14NO9P, charge -2; SMILES CC(=O)N[C@H]1[C@@H](OP(=O)([O-])[O-])O[C@H](CO)[C@H](O)[C@@H]1O
- CoA [coenzyme A(4−)]: CHEBI:57287; formula C21H32N7O16P3S, charge -4; SMILES CC(C)(COP(=O)([O-])OP(=O)([O-])OC[C@H]1O[C@@H](n2cnc3c(N)ncnc32)[C@H](O)[C@@H]1OP(=O)([O-])[O-])[C@@H](O)C(=O)NCCC(=O)NCCS
- H(+) [hydron]: CHEBI:15378; formula H, charge 1; SMILES [H+]
Reaction SMILES (left to right): [NH3+][C@H]1[C@@H](OP(=O)([O-])[O-])O[C@H](CO)[C@H](O)[C@@H]1O.CC(=O)SCCNC(=O)CCNC(=O)[C@H](O)C(C)(C)COP(=O)([O-])OP(=O)([O-])OC[C@H]1O[C@@H](N2C=NC3=C2N=CN=C3N)[C@H](O)[C@@H]1OP(=O)([O-])[O-]>>CC(=O)N[C@H]1[C@@H](OP(=O)([O-])[O-])O[C@H](CO)[C@H](O)[C@@H]1O.CC(C)(COP(=O)([O-])OP(=O)([O-])OC[C@H]1O[C@@H](N2C=NC3=C2N=CN=C3N)[C@H](O)[C@@H]1OP(=O)([O-])[O-])[C@@H](O)C(=O)NCCC(=O)NCCS.[H+]
Status: approved, chemically balanced.

Enzymes curated in Swiss-Prot (1 proteins, 1 organisms):
- Sulfurisphaera tokodaii (strain DSM 16993 / JCM 10545 / NBRC 100140 / 7) (Sulfolobus tokodaii): STK_04520 (Q975F9; experimental; PMID:20400541, PMID:25567746)

Literature: PMID:20400541, PMID:15598657, PMID:29507091

Enzyme classification: EC 2.3.1.276, galactosamine-1-phosphate N-acetyltransferase
Rhea entry RHEA:17169.
